Corynebacterium tuberculostearicum strain DSM 44922 (BioModels MODEL2407310001): Valine, leucine and isoleucine degradation
Organism: Corynebacterium tuberculostearicum
6 reactions and 4 genes.
The model assigns no subsystems; reactions are grouped by the KEGG pathway of their KEGG reaction, so a group may be only a fragment of its pathway.

1. Isoleucine transaminase (ILETA), EC 2.6.1.42
   2-Oxoglutarate + L-Isoleucine <=> (S)-3-Methyl-2-oxopentanoate + L-Glutamate  (cytosol)
   Genes: WP_179386737.1
   Rhea 24801, 24802; KEGG R02199; MetaNetX MNXR96228

2. Leucine transaminase (LEUTA), EC 2.6.1.42, 2.6.1.6, 2.6.1.67
   2-Oxoglutarate + L-Leucine <=> 4-Methyl-2-oxopentanoate + L-Glutamate  (cytosol)
   Genes: WP_179386737.1
   Rhea 18321, 18322; KEGG R01090; MetaNetX MNXR96229

3. Valine transaminase (VALTA), EC 2.6.1.42, 2.6.1.6
   2-Oxoglutarate + L-Valine <=> 3-Methyl-2-oxobutanoate + L-Glutamate  (cytosol)
   Genes: WP_179386737.1
   Rhea 24813, 24814; KEGG R01214; MetaNetX MNXR96230

4. 3-ketoacyl-CoA thiolase (KAT1), EC 2.3.1.9
   Acetoacetyl-CoA + Coenzyme A => 2 Acetyl-CoA  (cytosol)
   Rhea 21036, 21037; KEGG R00238; MetaNetX MNXR95194

5. Propionyl-CoA carboxylase (PPCOAC), EC 6.4.1.3
   ATP + Bicarbonate + Propanoyl-CoA => ADP + H+ + (S)-Methylmalonyl-CoA + Phosphate  (cytosol)
   Genes: WP_179387452.1 and WP_179387459.1 and WP_179387460.1
   Rhea 23720, 23721; KEGG R01859; MetaNetX MNXR103100

6. Methylcrotonoyl-CoA carboxylase (MCCC), EC 6.4.1.4
   3-Methylbut-2-enoyl-CoA + Bicarbonate + ATP => 3-Methylglutaconyl-CoA + ADP + Phosphate + H+  (cytosol)
   Genes: WP_179387452.1
   KEGG R04138; MetaNetX MNXR101411

Genes: WP_179386737.1, WP_179387452.1, WP_179387459.1, WP_179387460.1